Protein: Gabbr1 (gamma-aminobutyric acid type B receptor subunit 1)
Species: Rattus norvegicus
Database: PhosphoSitePlus regulatory sites
Protein type: GPCR, family 3; Membrane protein, integral; Membrane protein, multi-pass; Receptor, GPCR
UniProt: Q9Z0U4

Modified sites with a known effect (6):
- K697 ubiquitylation: VFTKKEEkKEWRKTL | domain 7tm_3 | function: receptor recycling, inhibited; protein degradation; intracellular localization | PMID 27573246
- K698 ubiquitylation: FTKKEEKkEWRKTLE | domain 7tm_3 | function: receptor recycling, inhibited; protein degradation; intracellular localization | PMID 27573246
- S867 phosphorylation: ITRGEWQsETQDTMK | function: receptor recycling, inhibited; protein degradation; molecular association, regulation; ubiquitination | protein binding: MIB2 (induced) | PMID 29881949; 37686242
- T872 phosphorylation: WQSETQDtMKTGSST | function: protein degradation | PMID 37686242
- K892 ubiquitylation: EKSRLLEkENRELEK | function: receptor recycling, inhibited; protein degradation; intracellular localization | PMID 27573246
- K960 ubiquitylation: SRVHLLYk_______ | function: receptor recycling, inhibited; protein degradation; intracellular localization | PMID 27573246
